# Targets of TPK1

Organism: Saccharomyces cerevisiae S288C
Source: Saccharomyces Genome Database

Repressed targets (1):
- DAM1 (YGR113W), Dam1p

Regulator gene: YJL164C, cAMP-dependent protein kinase catalytic subunit TPK1
